Organism: Penicillium chrysogenum (Penicillium notatum)

Member: Endo-1,4-beta-xylanase, gene XYLP, UniProt P29417, EC 3.2.1.8
  Endohydrolysis of (1->4)-beta-D-xylosidic linkages in xylans.
  Location: Secreted
Member: Endo-1,4-beta-xylanase, gene Xyn, UniProt Q6PRW6, EC 3.2.1.8
  Endohydrolysis of (1->4)-beta-D-xylosidic linkages in xylans. PMID:16474906
  Location: Secreted

Pathway: xylan degradation (glycan degradation) in Penicillium chrysogenum (Penicillium notatum).
